A drug group

## Class
- Antiviral

The drug group described above: Nucleoside reverse transcriptase inhibitor (NRTI)
KEGG drug group DG01890

## Members
- Zidovudine type antiviral
- D00413  Zidovudine (JP19/USP/INN)  <JP/US>
- D00445  Stavudine (USAN/INN); Sanilvudine (JAN)
- D00353  Lamivudine (JAN/USP/INN)  <JP/US>
- D06675  Telbivudine (USAN/INN)
- D03537  Clevudine (USAN)
- D07249  Brivudine (INN)
- D07507  Zidovudine and lamivudine  <JP/US>
- D01734  Sorivudine (JAN/USAN/INN)
- D02830  Alovudine (USAN/INN)
- D07899  Epervudine (INN)
- D10550  Censavudine (USAN)
- D00296  Didanosine (JAN/USP/INN)
- D00412  Zalcitabine (JAN/USP/INN)
- Abacavir
- D07057  Abacavir (INN)
- D00891  Abacavir sulfate (JAN/USP)  <JP/US>
- D02734  Abacavir succinate (USAN)
- Tenofovir
- D06074  Tenofovir (USAN)
- D01982  Tenofovir disoproxil fumarate (JAN/USAN)  <JP/US>
- D10834  Tenofovir disoproxil phosphate
- D11391  Tenofovir disoproxil maleate
- D10428  Tenofovir alafenamide (USAN/INN)
- D10605  Tenofovir alafenamide fumarate (JAN/USAN)  <JP/US>
- D13304  Tenofovir alafenamide monofumarate (USAN)
- Adefovir
- D02768  Adefovir (USAN/INN)
- D01655  Adefovir dipivoxil (USAN); Adefovir pivoxil (JAN)  <US>
- D01199  Emtricitabine (JAN/USAN/INN)  <US>
- Entecavir
- D07896  Entecavir (INN)  <US>
- D04008  Entecavir (USP); Entecavir hydrate (JAN)  <JP/US>
- D06580  Dexelvucitabine (USAN/INN)
- D02890  Amdoxovir (USAN/INN)
- D03981  Elvucitabine (USAN/INN)
- D04759  Lodenosine (USAN)
- D08775  Abacavir sulfate and lamivudine  <JP/US>
- D02297  Emtricitabine and tenofovir disoproxil  <JP/US>
- D10835  Emtricitabine and tenofovir alafenamide  <JP/US>

## Comment
- ATC code: J05AF
